# FBXL7
Organism: Homo sapiens
Identifier: Q9UJT9
Protein name: F-box/LRR-repeat protein 7

Regulation collected from pathway and interaction resources:
1. CUL1+RBX1+SKP1 complex inhibits FBXL7 [SIGNOR; PMID 25654763]
2. FBXL18 (F-box/LRR-repeat protein 18) inhibits FBXL7 [SIGNOR; PMID 25654763]
3. AR (Androgen receptor) regulates transcription of FBXL7 [HTRIdb; PMID 20610535]
4. Polyubiquitination at Lys109 by SKP1 [SIGNOR; PMID 25654763]; RBX1 [SIGNOR; PMID 25654763]; CUL1 [SIGNOR; PMID 25654763]

Intercellular roles and location: intracellular